# diphosphate:acetate phosphotransferase
KEGG reaction R00320

## Equation
Diphosphate + Acetate <=> Orthophosphate + Acetyl phosphate

## Compounds
Orthophosphate (C00009, H3PO4)
Diphosphate (C00013, H4P2O7)
Acetate (C00033, C2H4O2)
Acetyl phosphate (C00227, C2H5O5P)

## Substrate-product pairs
Acetate / Acetyl phosphate (RC00043)

## Pathways
Pyruvate metabolism (map00620)
Metabolic pathways (map01100)

## Enzymes
acetate kinase (diphosphate) (EC 2.7.2.12)

## Cross-references
RHEA: 24279
